GRAMD4: pathway-derived functional interactions
Reactome functional interaction network. Organism: Homo sapiens.

- GRAMD4 is acted on by [expression control] NR3C1.